RHEA:69336: lachrymatory-factor synthase

Enzyme classification: EC 5.3.99.12, lachrymatory-factor synthase
Equation: (E)-alk-1-en-1-SO-peroxol = (Z)-alkanethial oxide
Left side:
- (E)-alk-1-en-1-SO-peroxol: CHEBI:183056; formula C2H3OSR, charge 0; SMILES */C=C/SO
Right side:
- (Z)-alkanethial oxide [(Z)-alkanethial S-oxide]: CHEBI:183059; formula C2H3OSR, charge 0; SMILES *C/C=[S+]\[O-]
Reaction SMILES (left to right): */C=C/SO>>*C/C=[S+]\[O-]
Status: approved, chemically balanced.
Cross-references: MetaCyc RXN-22459
General form of 2 reaction(s):
- (E)-prop-1-en-1-SO-peroxol = (Z)-propanethial S-oxide (RHEA:69340)
- (E)-but-1-en-1-SO-peroxol = (Z)-butanethial oxide (RHEA:69344)

Enzymes curated in Swiss-Prot (1 proteins, 1 organisms):
- Allium cepa (Onion): LFS, Lachrymatory-factor synthase (P59082; experimental; PMID:12384686)

Literature: PMID:12384686, PMID:18583530, PMID:20047275
